NysN, P450 monooxygenase (MITE MITE0000411; uniprot Q9L4W8, genpept AAF71771.1)

Organism: Streptomyces noursei ATCC 11455
Cluster: nystatin A1 (MIBiG BGC0000115)
Cofactors: Heme
Catalyzes oxidation of a methyl group in nystatin biosynthesis.

Reaction 1: oxidation. Oxidation of a methyl group to yield carboxylated functional group.
  C[C@@H]1[C@H](O)[C@@H](C)/C=C/C=C/CC/C=C/C=C/C=C/C=C/[C@H](O)C[C@@H]2O[C@](O)(C[C@@H](O)CCC[C@@H](O)C[C@@H](O)C[C@@H](O)CC(=O)O[C@H]1C)C[C@H](O)[C@H]2C => C[C@@H]1[C@H](O)[C@@H](C)C=CC=CCCC=CC=CC=CC=C[C@H](O)C[C@@H]2O[C@](O)(C[C@@H](O)CCC[C@@H](O)C[C@@H](O)C[C@@H](O)CC(=O)O[C@H]1C)C[C@H](O)[C@H]2C(=O)O (Oxidation of nystatin polyene scaffold to yield 16-carboxylated intermediate) [intermediate]
  reaction SMARTS: [#6@:1]1(/[#8:48])-[#6@@:3](\[#6:50])-[#6@:4](\[#6:51])-[#8:5]-[#6:6](-[#6:8]-[#6@:9](/[#8:12])-[#6:10]-[#6@:11](/[#8:16])-[#6:13]-[#6@:14](/[#8:17])-[#6:15]-[#6:18]-[#6:19]-[#6@@:20](-[#6:22]-[#6@:23]2(/[#8:49])-[#6:25]-[#6@@:26](-[#6@:28](-[#6@@:52](\[#8:24]-2)-[#6:29]-[#6@:31](-[#6:33]=[#6:34]-[#6:35]=[#6:36]-[#6:37]=[#6:38]-[#6:39]=[#6:40]-[#6:41]-[#6:42]-[#6:43]=[#6:44]-[#6:45]=[#6:46]-[#6@@:2]-1\[#6:47])/[#8:32])/[#6:30])\[#8:27])/[#8:21])=[#8:7]>>[#6@:1]1(/[#8:48])-[#6@@:3](\[#6:50])-[#6@:4](\[#6:51])-[#8:5]-[#6:6](-[#6:8]-[#6@:9](/[#8:12])-[#6:10]-[#6@:11](/[#8:16])-[#6:13]-[#6@:14](/[#8:17])-[#6:15]-[#6:18]-[#6:19]-[#6@@:20](-[#6:22]-[#6@:23]2(/[#8:49])-[#6:25]-[#6@@:26](-[#6@:28](-[#6@@:52](\[#8:24]-2)-[#6:29]-[#6@:31](-[#6:33]=[#6:34]-[#6:35]=[#6:36]-[#6:37]=[#6:38]-[#6:39]=[#6:40]-[#6:41]-[#6:42]-[#6:43]=[#6:44]-[#6:45]=[#6:46]-[#6@@:2]-1\[#6:47])/[#8:32])/[#6:30](-[#8])=[#8])\[#8:27])/[#8:21])=[#8:7]
  evidence: Inference from genomic data and chemical structure, Knock-out studies; doi:10.1007/s00253-004-1802-4, doi:10.1016/j.chembiol.2008.08.009 

References: doi:10.1007/s00253-004-1802-4, doi:10.1016/j.chembiol.2008.08.009 